3-deoxy-D-manno-octulosonate biosynthesis in Rickettsia conorii (strain ATCC VR-613 / Malish 7)

Class: Carbohydrate biosynthesis

Sub-pathway: 3-deoxy-D-manno-octulosonate from D-ribulose 5-phosphate
Step 2 of 3: 2-dehydro-3-deoxyphosphooctonate aldolase, gene kdsA (RC0090), UniProt Q92JH7, EC 2.5.1.55
  D-arabinose 5-phosphate + phosphoenolpyruvate + H2O = 3-deoxy-alpha-D-manno-2-octulosonate-8-phosphate + phosphate [RHEA:14053]
  Location: Cytoplasm
  Evidence for the pathway: by sequence model
